# P-selectin glycoprotein ligand 1 (UniProt Q32SI4, BMDBP02033)

Organism: Bos taurus
Type: enzyme
General function: Involved in protein binding

## Associated metabolites
Sucrose